miRNA methods of translational repression
Function and Regulation of MicroRNAs and Their Potential as Biomarkers in Paediatric Liver Disease. Diego A. Calvopina, et al. Int J Mol Sci. 2016 Nov;17(11):1795. PMC5133796, F2

miRNA methods of translational repression. (a) mRNA is effectively translated when it possesses a 5′-cap and 3′-poly(A) tail. At the initiation of translation, PABP associates with eIF4G which interacts with the 5′-cap structure forming a circular mRNA protected from degradation; (b) In the cap-independent mechanism, IRES binds to EIF4G without the need of EIF4E. After miRNA-mRNA binding, translational repression is mediated by EIF4A on the 5′ UTR preventing the action of ribosomes; (c) During the 5′–3′ decay pathway, GW182 as part of RISC, interacts with PABP and recruits the CAF1-CCR4-NOT complex which deadenylates mRNA. After deadenylation, mRNA is decapped by DCP2 and finally degraded; (d) mRNA degradation associated to p-bodies occurs after binding of RISC containing the miRNA. mRNA is sequestered to cytoplasmic P-bodies, which are centres of mRNA degradation containing key proteins necessary for translational repression; (e) In the ribosome drop-off model, miRNA associated with Argonaute binds to the mRNA target and has a distanced effect on translating ribosomes at multiple sites causing the ribosomes to drop-off. eIF4: eukaryotic translation-initiation factor 4; PABP: cytoplasmic poly(A) binding protein; IRES: internal ribosome entry site; DCP2: decapping enzyme 2.
